A mathematical model

Compartments: cyt (size 6.375e-13); nuc (size 2.125e-13)

Species
- Total BMP receptor: symbol BMPR; in cyt; initial 9.63215
- Cofactor activated by BMP receptor: symbol BMPR_delay1; in cyt; initial 2.65966
- Cofactor activated by BMP receptor_2: symbol BMPR_delay2; in cyt; initial 2.65966
- Cofactor activated by BMP receptor_3: symbol BMPR_delay3; in cyt; initial 2.65966
- Cofactor activated by BMP receptor_4: symbol BMPR_delay4; in cyt; initial 2.65966
- Cofactor activated by BMP receptor_5: symbol BMPR_delay5; in cyt; initial 2.65966
- Cofactor activated by BMP receptor_6: symbol BMPR_delay6; in cyt; initial 2.65966
- SMAD6 inhibitor delay: symbol SMAD6RNA1; in nuc; initial 4.42258
- SMAD6 inhibitor delay_2: symbol SMAD6RNA2; in nuc; initial 4.42258
- SMAD6 inhibitor mRNA: symbol SMAD6RNA; in nuc; initial 4.42242
- ID3 mRNA: symbol ID3RNA; in nuc; initial 0.207525
- Inactive receptor: symbol JAK1_gp130; in cyt; initial 207.255
- Total phosphorylated receptor: symbol pJAK1_pgp130; in cyt; initial 3.80873
- Unphosphorylated STAT3: symbol STAT3; in cyt; initial 1237.76
- Active cytoplasmic STAT3: symbol cpSTAT3; in cyt; initial 24.1374
- Active nuclear STAT3: symbol npSTAT3; in nuc; initial 25.0671
- SOCS3 transcriptional delay: symbol nSOCS3RNA1; in nuc; initial 0.0557882
- SOCS3 transcriptional delay_2: symbol nSOCS3RNA2; in nuc; initial 0.0557882
- SOCS3 transcriptional delay_3: symbol nSOCS3RNA3; in nuc; initial 0.0557882
- SOCS3 transcriptional delay_4: symbol nSOCS3RNA4; in nuc; initial 0.0557882
- SOCS3 transcriptional delay_5: symbol nSOCS3RNA5; in nuc; initial 0.0557882
- SOCS3 mRNA: symbol SOCS3RNA; in cyt; initial 0.0919461
- SOCS3 protein: symbol SOCS3; in cyt; initial 0.346288
- HAMP transcriptional delay: symbol nHAMPRNA1; in nuc; initial 0.0941222
- HAMP transcriptional delay_2: symbol nHAMPRNA2; in nuc; initial 0.0941222
- HAMP transcriptional delay_3: symbol nHAMPRNA3; in nuc; initial 0.0941222
- HAMP transcriptional delay_4: symbol nHAMPRNA4; in nuc; initial 0.0941222
- HAMP transcriptional delay_5: symbol nHAMPRNA5; in nuc; initial 0.0941222
- HAMP transcriptional delay_6: symbol nHAMPRNA6; in nuc; initial 0.0941222
- HAMP transcriptional delay_7: symbol nHAMPRNA7; in nuc; initial 0.0941222
- HAMP mRNA: symbol HAMPRNA; in cyt; initial 0.537611

Reactions
1. Receptor production: (nothing) => Total BMP receptor
   rate = cyt * Function_for_Receptor_production(bmpr_deg_smad, bmpr_inh)
2. SMAD6 mediated receptor degradation: Total BMP receptor => (nothing)
   modifier: SMAD6 inhibitor mRNA
   rate = Function_for_SMAD6_mediated_receptor_degradation_1(APAP, BMP, BMPR, DCF, Km_BMP, time, Noggin, SMAD6RNA, bmpr_deg_smad, cyt, k_APAP_decay, k_DCF_decay, k_act_APAP, k_act_DCF)
3. Receptor activation: (nothing) => Cofactor activated by BMP receptor
   modifier: Total BMP receptor
   rate = cyt * Function_for_Receptor_activation_1(APAP, BMP, BMPR, DCF, Km_BMP, time, Noggin, k_APAP_decay, k_DCF_decay, k_act_APAP, k_act_DCF)
4. Delay from receptor to pSMAD: Cofactor activated by BMP receptor => Cofactor activated by BMP receptor_2
   rate = cyt * bmpr_cof_delay * BMPR_delay1
5. Delay from receptor to pSMAD_2: Cofactor activated by BMP receptor_2 => Cofactor activated by BMP receptor_3
   rate = cyt * bmpr_cof_delay * BMPR_delay2
6. Delay from receptor to pSMAD_3: Cofactor activated by BMP receptor_3 => Cofactor activated by BMP receptor_4
   rate = cyt * bmpr_cof_delay * BMPR_delay3
7. Delay from receptor to pSMAD_4: Cofactor activated by BMP receptor_4 => Cofactor activated by BMP receptor_5
   rate = cyt * bmpr_cof_delay * BMPR_delay4
8. Delay from receptor to pSMAD_5: Cofactor activated by BMP receptor_5 => Cofactor activated by BMP receptor_6
   rate = cyt * bmpr_cof_delay * BMPR_delay5
9. Delay from receptor to pSMAD_6: Cofactor activated by BMP receptor_6 => (nothing)
   rate = cyt * bmpr_cof_delay * BMPR_delay6
10. Basal production SMAD inhibitor: (nothing) => SMAD6 inhibitor delay
   rate = nuc * Function_for_Basal_production_SMAD_inhibitor(ActD, DCF_mRNA_inh, DCF_slow, smadinh_basal)
11. Production SMAD inhibitor: (nothing) => SMAD6 inhibitor delay
   modifier: Cofactor activated by BMP receptor_6
   rate = Function_for_Production_SMAD_inhibitor(ActD, BMPR_delay6, DCF_mRNA_inh, DCF_slow, SMAD6_mRNA_loss, k_mRNA_loss, nuc, smadinh_trans)
12. Delay SMAD inhibitor: SMAD6 inhibitor delay => SMAD6 inhibitor delay_2
   rate = nuc * smadinh_delay * SMAD6RNA1
13. Delay SMAD inhibitor_2: SMAD6 inhibitor delay_2 => SMAD6 inhibitor mRNA
   rate = nuc * smadinh_delay * SMAD6RNA2
14. Degradation SMAD inhibitor RNA: SMAD6 inhibitor mRNA => (nothing)
   rate = nuc * smadinhrna_deg * SMAD6RNA
15. ID3 mRNA production: (nothing) => ID3 mRNA
   modifier: Cofactor activated by BMP receptor_6 (raises the rate)
   rate = Function_for_ID3_mRNA_production(BMPR_delay6, ID3_pro, nuc)
16. ID3 mRNA degradation: ID3 mRNA => (nothing)
   rate = nuc * ID3_deg * ID3RNA
17. Receptor production_2: (nothing) => Inactive receptor
   rate = cyt * Function_for_Receptor_production_2(APAP, ActD, DCF, apap_receptor_pro, cycloHex, dcf_receptor_pro, receptor_pro)
18. Receptor degradation: Inactive receptor => (nothing)
   rate = cyt * receptor_deg * JAK1_gp130
19. Phosphorylated receptor degradation: Total phosphorylated receptor => (nothing)
   rate = cyt * receptor_deg * pJAK1_pgp130
20. Basal receptor phosphorylation: Inactive receptor => Total phosphorylated receptor
   rate = cyt * Function_for_Basal_receptor_phosphorylation(APAP, DCF, JAK1_gp130, apap_il6_basal, dcf_il6_basal, il6_act, il6_basal)
21. Receptor phosphorylation: Inactive receptor => Total phosphorylated receptor
   rate = cyt * Function_for_Receptor_phosphorylation(IL6, JAK1_gp130, il6_act)
22. SOCS3_Bound receptor degradation: Total phosphorylated receptor => (nothing)
   modifier: SOCS3 protein (raises the rate)
   rate = cyt * Function_for_SOCS3_Bound_receptor_degradation(SOCS3, k_sat_SOCS3, pJAK1_pgp130, receptor_deg_socs3)
23. Phosphorylation STAT3: Unphosphorylated STAT3 => Active cytoplasmic STAT3
   modifier: Total phosphorylated receptor
   rate = cyt * Function_for_Phosphorylation_STAT3(APAP, K_transport, STAT3, apap_stat3_act, pJAK1_pgp130, receptor_pro, stat3_act)
24. Import phosphorylated STAT3: Active cytoplasmic STAT3 => Active nuclear STAT3
   rate = Function_for_Import_phosphorylated_STAT3(DCF, cpSTAT3, cyt, dcf_pstat3_imp, pstat3_imp)
25. STAT3 dephosphorylation (cytoplasm): Active nuclear STAT3 => Unphosphorylated STAT3
   rate = Function_for_STAT3_dephosphorylation__cytoplasm(npSTAT3, nuc, stat3_dea)
26. SOCS3 transcription: (nothing) => SOCS3 transcriptional delay
   modifier: Active nuclear STAT3
   rate = nuc * Function_for_SOCS3_transcription(ActD, DCF, dcf_f_SOCS3_STAT3, f_SOCS3_STAT3, n_STAT3, npSTAT3)
27. SOCS3 transcriptional delay: SOCS3 transcriptional delay => SOCS3 transcriptional delay_2
   rate = nuc * Function_for_SOCS3_transcriptional_delay(APAP, ActD, DCF, apap_socs3rna_delay, dcf_socs3rna_delay, nSOCS3RNA1, socs3rna_delay)
28. SOCS3 transcriptional delay_2: SOCS3 transcriptional delay_2 => SOCS3 transcriptional delay_3
   rate = nuc * Function_for_SOCS3_transcriptional_delay_2(APAP, ActD, DCF, apap_socs3rna_delay, dcf_socs3rna_delay, nSOCS3RNA2, socs3rna_delay)
29. SOCS3 transcriptional delay_3: SOCS3 transcriptional delay_3 => SOCS3 transcriptional delay_4
   rate = nuc * Function_for_SOCS3_transcriptional_delay_3(APAP, ActD, DCF, apap_socs3rna_delay, dcf_socs3rna_delay, nSOCS3RNA3, socs3rna_delay)
30. SOCS3 transcriptional delay_4: SOCS3 transcriptional delay_4 => SOCS3 transcriptional delay_5
   rate = nuc * Function_for_SOCS3_transcriptional_delay_4(APAP, ActD, DCF, apap_socs3rna_delay, dcf_socs3rna_delay, nSOCS3RNA4, socs3rna_delay)
31. SOCS3 transcriptional delay_5: SOCS3 transcriptional delay_5 => SOCS3 mRNA
   rate = Function_for_SOCS3_transcriptional_delay_5(APAP, ActD, DCF, apap_socs3rna_delay, dcf_socs3rna_delay, nSOCS3RNA5, nuc, socs3rna_delay)
32. SOCS3 mRNA degradation: SOCS3 mRNA => (nothing)
   rate = cyt * Function_for_SOCS3_mRNA_degradation(APAP, DCF, SOCS3RNA, apap_socs3rna_deg, dcf_socs3rna_deg, socs3rna_deg)
33. SOCS3 translation: (nothing) => SOCS3 protein
   modifier: SOCS3 mRNA
   rate = cyt * Function_for_SOCS3_translation(APAP, DCF, SOCS3RNA, apap_socs3_pro, cycloHex, dcf_socs3_pro, socs3_pro, socs3_sat)
34. SOCS3 degradation: SOCS3 protein => (nothing)
   rate = cyt * Function_for_SOCS3_degradation(APAP, DCF, SOCS3, apap_socs3_deg, dcf_socs3_deg, socs3_deg)
35. HAMP mRNA transcription: (nothing) => HAMP transcriptional delay
   modifiers: Cofactor activated by BMP receptor_6 (raises the rate), Active nuclear STAT3 (raises the rate)
   rate = Function_for_HAMP_mRNA_transcription(ActD, BMPR_delay6, f_HAMP_SMAD, f_HAMP_STAT3, n_SMAD, n_STAT3, npSTAT3, nuc, omega_HAMP)
36. HAMP transcriptional delay: HAMP transcriptional delay => HAMP transcriptional delay_2
   rate = nuc * Function_for_HAMP_transcriptional_delay(APAP, ActD, apap_hamprna_delay, hamprna_delay, nHAMPRNA1)
37. HAMP transcriptional delay_2: HAMP transcriptional delay_2 => HAMP transcriptional delay_3
   rate = nuc * Function_for_HAMP_transcriptional_delay_2(APAP, ActD, apap_hamprna_delay, hamprna_delay, nHAMPRNA2)
38. HAMP transcriptional delay_3: HAMP transcriptional delay_3 => HAMP transcriptional delay_4
   rate = nuc * Function_for_HAMP_transcriptional_delay_3(APAP, ActD, apap_hamprna_delay, hamprna_delay, nHAMPRNA3)
39. HAMP transcriptional delay_4: HAMP transcriptional delay_4 => HAMP transcriptional delay_5
   rate = nuc * Function_for_HAMP_transcriptional_delay_4(APAP, ActD, apap_hamprna_delay, hamprna_delay, nHAMPRNA4)
40. HAMP transcriptional delay_5: HAMP transcriptional delay_5 => HAMP transcriptional delay_6
   rate = nuc * Function_for_HAMP_transcriptional_delay_5(APAP, ActD, apap_hamprna_delay, hamprna_delay, nHAMPRNA5)
41. HAMP transcriptional delay_6: HAMP transcriptional delay_6 => HAMP transcriptional delay_7
   rate = nuc * Function_for_HAMP_transcriptional_delay_6(APAP, ActD, apap_hamprna_delay, hamprna_delay, nHAMPRNA6)
42. HAMP transcriptional delay_7: HAMP transcriptional delay_7 => HAMP mRNA
   rate = Function_for_HAMP_transcriptional_delay_7(APAP, ActD, apap_hamprna_delay, hamprna_delay, nHAMPRNA7, nuc)
43. HAMP mRNA degradation: HAMP mRNA => (nothing)
   rate = cyt * Function_for_HAMP_mRNA_degradation(APAP, DCF, HAMPRNA, apap_hamprna_deg, dcf_hamprna_deg, hamprna_deg)

Rules and equations
- cycloHex = 0 + (input_cyclo - 0) * {0 if time - 0 < 0; otherwise 1}
- ActD = 0
- IL6 = 0 + (input_il6 - 0) * {0 if time - 0 < 0; otherwise 1}
- Noggin = (0 + (input_noggin - 0) * {0 if time - (-60) < 0; otherwise 1}) / 500
- DCF = 0.001 * input_dcf * (0 + (1 - 0) * {0 if time - 0 < 0; otherwise 1})
- APAP = input_apap * (0 + (1 - 0) * {0 if time - 0 < 0; otherwise 1})
- BMP = bmp_basal + 0 + (input_bmp2 - 0) * {0 if time - 0 < 0; otherwise 1}
- DCF_slow = 0.001 * input_dcf * time^2 * (0 + (1 - 0) * {0 if time - 0 < 0; otherwise 1})
- SMAD6_mRNA_loss = ({0 if (smoothness_mRNA_loss - time) / (0 - smoothness_mRNA_loss) < 0; otherwise 1} - {0 if (0 - time) / (0 - smoothness_mRNA_loss) < 0; otherwise 1} * (0 - time) * ({0 if (smoothness_mRNA_loss - time) / (0 - smoothness_mRNA_loss) < 0; otherwise 1} - 1) / (0 - smoothness_mRNA_loss))^2 * (2 * {0 if (0 - time) / (0 - smoothness_mRNA_loss) < 0; otherwise 1} * (0 - time) * ({0 if (smoothness_mRNA_loss - time) / (0 - smoothness_mRNA_loss) < 0; otherwise 1} - 1) / (0 - smoothness_mRNA_loss) - 2 * {0 if (smoothness_mRNA_loss - time) / (0 - smoothness_mRNA_loss) < 0; otherwise 1} + 3)

Functions
- Function_for_SOCS3_degradation(APAP, DCF, SOCS3, apap_socs3_deg, dcf_socs3_deg, socs3_deg) = SOCS3 * socs3_deg / ((APAP * apap_socs3_deg + 1) * (DCF * dcf_socs3_deg + 1))
- Function_for_SOCS3_translation(APAP, DCF, SOCS3RNA, apap_socs3_pro, cycloHex, dcf_socs3_pro, socs3_pro, socs3_sat) = (-SOCS3RNA * socs3_pro * (cycloHex - 1)) / ((SOCS3RNA + socs3_sat) * (APAP * apap_socs3_pro + 1) * (DCF * dcf_socs3_pro + 1))
- Function_for_SOCS3_mRNA_degradation(APAP, DCF, SOCS3RNA, apap_socs3rna_deg, dcf_socs3rna_deg, socs3rna_deg) = SOCS3RNA * socs3rna_deg / ((APAP * apap_socs3rna_deg + 1) * (DCF * dcf_socs3rna_deg + 1))
- Function_for_SOCS3_transcriptional_delay_4(APAP, ActD, DCF, apap_socs3rna_delay, dcf_socs3rna_delay, nSOCS3RNA4, socs3rna_delay) = (-nSOCS3RNA4 * socs3rna_delay * (ActD - 1)) / ((APAP * apap_socs3rna_delay + 1) * (DCF * dcf_socs3rna_delay + 1))
- Function_for_SOCS3_transcriptional_delay_5(APAP, ActD, DCF, apap_socs3rna_delay, dcf_socs3rna_delay, nSOCS3RNA5, nuc, socs3rna_delay) = nuc * (-nSOCS3RNA5 * socs3rna_delay * (ActD - 1)) / ((APAP * apap_socs3rna_delay + 1) * (DCF * dcf_socs3rna_delay + 1))
- Function_for_SOCS3_transcriptional_delay_3(APAP, ActD, DCF, apap_socs3rna_delay, dcf_socs3rna_delay, nSOCS3RNA3, socs3rna_delay) = (-nSOCS3RNA3 * socs3rna_delay * (ActD - 1)) / ((APAP * apap_socs3rna_delay + 1) * (DCF * dcf_socs3rna_delay + 1))
- Function_for_HAMP_mRNA_transcription(ActD, BMPR_delay6, f_HAMP_SMAD, f_HAMP_STAT3, n_SMAD, n_STAT3, npSTAT3, nuc, omega_HAMP) = nuc * (-(ActD - 1)) * (f_HAMP_STAT3 * npSTAT3^n_STAT3 + BMPR_delay6^n_SMAD * f_HAMP_SMAD + BMPR_delay6^n_SMAD * f_HAMP_SMAD * f_HAMP_STAT3 * npSTAT3^n_STAT3 * omega_HAMP)
- Function_for_HAMP_transcriptional_delay(APAP, ActD, apap_hamprna_delay, hamprna_delay, nHAMPRNA1) = (-hamprna_delay * nHAMPRNA1 * (ActD - 1)) / (APAP * apap_hamprna_delay + 1)
- Function_for_HAMP_transcriptional_delay_2(APAP, ActD, apap_hamprna_delay, hamprna_delay, nHAMPRNA2) = (-hamprna_delay * nHAMPRNA2 * (ActD - 1)) / (APAP * apap_hamprna_delay + 1)
- Function_for_HAMP_transcriptional_delay_3(APAP, ActD, apap_hamprna_delay, hamprna_delay, nHAMPRNA3) = (-hamprna_delay * nHAMPRNA3 * (ActD - 1)) / (APAP * apap_hamprna_delay + 1)
- Function_for_HAMP_transcriptional_delay_4(APAP, ActD, apap_hamprna_delay, hamprna_delay, nHAMPRNA4) = (-hamprna_delay * nHAMPRNA4 * (ActD - 1)) / (APAP * apap_hamprna_delay + 1)
- Function_for_HAMP_transcriptional_delay_5(APAP, ActD, apap_hamprna_delay, hamprna_delay, nHAMPRNA5) = (-hamprna_delay * nHAMPRNA5 * (ActD - 1)) / (APAP * apap_hamprna_delay + 1)
- Function_for_HAMP_transcriptional_delay_6(APAP, ActD, apap_hamprna_delay, hamprna_delay, nHAMPRNA6) = (-hamprna_delay * nHAMPRNA6 * (ActD - 1)) / (APAP * apap_hamprna_delay + 1)
- Function_for_SOCS3_transcriptional_delay_2(APAP, ActD, DCF, apap_socs3rna_delay, dcf_socs3rna_delay, nSOCS3RNA2, socs3rna_delay) = (-nSOCS3RNA2 * socs3rna_delay * (ActD - 1)) / ((APAP * apap_socs3rna_delay + 1) * (DCF * dcf_socs3rna_delay + 1))
- Function_for_SOCS3_transcriptional_delay(APAP, ActD, DCF, apap_socs3rna_delay, dcf_socs3rna_delay, nSOCS3RNA1, socs3rna_delay) = (-nSOCS3RNA1 * socs3rna_delay * (ActD - 1)) / ((APAP * apap_socs3rna_delay + 1) * (DCF * dcf_socs3rna_delay + 1))
- Function_for_SOCS3_transcription(ActD, DCF, dcf_f_SOCS3_STAT3, f_SOCS3_STAT3, n_STAT3, npSTAT3) = (-f_SOCS3_STAT3) * npSTAT3^n_STAT3 * (DCF * dcf_f_SOCS3_STAT3 + 1) * (ActD - 1)
- Function_for_STAT3_dephosphorylation__cytoplasm(npSTAT3, nuc, stat3_dea) = nuc * npSTAT3 * stat3_dea
- Function_for_Import_phosphorylated_STAT3(DCF, cpSTAT3, cyt, dcf_pstat3_imp, pstat3_imp) = cyt * cpSTAT3 * pstat3_imp * (DCF * dcf_pstat3_imp + 1)
- Function_for_Phosphorylation_STAT3(APAP, K_transport, STAT3, apap_stat3_act, pJAK1_pgp130, receptor_pro, stat3_act) = STAT3 * pJAK1_pgp130 * stat3_act / (receptor_pro * (APAP * apap_stat3_act + 1) * (K_transport + 1))
- Function_for_SOCS3_Bound_receptor_degradation(SOCS3, k_sat_SOCS3, pJAK1_pgp130, receptor_deg_socs3) = SOCS3 * pJAK1_pgp130 * receptor_deg_socs3 / (SOCS3 + k_sat_SOCS3)
- Function_for_Basal_receptor_phosphorylation(APAP, DCF, JAK1_gp130, apap_il6_basal, dcf_il6_basal, il6_act, il6_basal) = JAK1_gp130 * il6_act * il6_basal * (APAP * apap_il6_basal + 1) * (DCF * dcf_il6_basal + 1)
- Function_for_Receptor_phosphorylation(IL6, JAK1_gp130, il6_act) = IL6 * JAK1_gp130 * il6_act
- Function_for_Receptor_production_2(APAP, ActD, DCF, apap_receptor_pro, cycloHex, dcf_receptor_pro, receptor_pro) = receptor_pro * (ActD - 1) * (cycloHex - 1) / ((APAP * apap_receptor_pro + 1) * (DCF * dcf_receptor_pro + 1))
- Function_for_Receptor_production(bmpr_deg_smad, bmpr_inh) = bmpr_inh * bmpr_deg_smad
- Function_for_Basal_production_SMAD_inhibitor(ActD, DCF_mRNA_inh, DCF_slow, smadinh_basal) = (-smadinh_basal * (ActD - 1)) / (DCF_slow * DCF_mRNA_inh + 1)
- Function_for_Production_SMAD_inhibitor(ActD, BMPR_delay6, DCF_mRNA_inh, DCF_slow, SMAD6_mRNA_loss, k_mRNA_loss, nuc, smadinh_trans) = nuc * (-BMPR_delay6 * smadinh_trans * (ActD - 1)) / ((DCF_slow * DCF_mRNA_inh + 1) * (SMAD6_mRNA_loss * k_mRNA_loss + 1))
- Function_for_ID3_mRNA_production(BMPR_delay6, ID3_pro, nuc) = nuc * BMPR_delay6 * ID3_pro
- Function_for_HAMP_mRNA_degradation(APAP, DCF, HAMPRNA, apap_hamprna_deg, dcf_hamprna_deg, hamprna_deg) = HAMPRNA * hamprna_deg / ((APAP * apap_hamprna_deg + 1) * (DCF * dcf_hamprna_deg + 1))
- Function_for_HAMP_transcriptional_delay_7(APAP, ActD, apap_hamprna_delay, hamprna_delay, nHAMPRNA7, nuc) = nuc * (-hamprna_delay * nHAMPRNA7 * (ActD - 1)) / (APAP * apap_hamprna_delay + 1)
- Function_for_SMAD6_mediated_receptor_degradation_1(APAP, BMP, BMPR, DCF, Km_BMP, NoName_1, Noggin, SMAD6RNA, bmpr_deg_smad, cyt, k_APAP_decay, k_DCF_decay, k_act_APAP, k_act_DCF) = cyt * (-BMP * BMPR * SMAD6RNA * bmpr_deg_smad * (APAP * k_act_APAP * exp((-k_APAP_decay) * NoName_1) + 1) * (DCF * k_act_DCF * exp((-k_DCF_decay) * NoName_1) + 1) * (Noggin - 1)) / (Km_BMP - BMP * (APAP * k_act_APAP * exp((-k_APAP_decay) * NoName_1) + 1) * (DCF * k_act_DCF * exp((-k_DCF_decay) * NoName_1) + 1) * (Noggin - 1))
- Function_for_Receptor_activation_1(APAP, BMP, BMPR, DCF, Km_BMP, NoName_1, Noggin, k_APAP_decay, k_DCF_decay, k_act_APAP, k_act_DCF) = (-BMP * BMPR * (APAP * k_act_APAP * exp((-k_APAP_decay) * NoName_1) + 1) * (DCF * k_act_DCF * exp((-k_DCF_decay) * NoName_1) + 1) * (Noggin - 1)) / (Km_BMP - BMP * (APAP * k_act_APAP * exp((-k_APAP_decay) * NoName_1) + 1) * (DCF * k_act_DCF * exp((-k_DCF_decay) * NoName_1) + 1) * (Noggin - 1))

Parameters
DCF_mRNA_inh = 6.08189e-05; ID3_deg = 0.0746509; ID3_pro = 0.00582478; K_transport = 0.0974126; Km_BMP = 183.814; STAT3_total = 0.952693; apap_hamprna_deg = 0.0996624; apap_hamprna_delay = 0.048057; apap_il6_basal = 0.195758; apap_receptor_pro = 0.0939821; apap_socs3_deg = 0.715205; apap_socs3_pro = 0.284831
apap_socs3rna_deg = 0.115952; apap_socs3rna_delay = 0.0657044; apap_stat3_act = 0.029177; bmp_basal = 4.41889; bmpr_cof_delay = 0.0850186; bmpr_deg_smad = 0.00208794; bmpr_inh = 1; dcf_f_SOCS3_STAT3 = 0.69316; dcf_hamprna_deg = 1e+08; dcf_il6_basal = 0.835097; dcf_pstat3_imp = 0.38262; dcf_receptor_pro = 1.0712
dcf_socs3_deg = 7.43374; dcf_socs3_pro = 4.49472; dcf_socs3rna_deg = 1.47249; dcf_socs3rna_delay = 1.18203; f_HAMP_SMAD = 0.00213428; f_HAMP_STAT3 = 5.14015e-07; f_SOCS3_STAT3 = 2.67161e-05; hamprna_deg = 0.0161834; hamprna_delay = 0.277311; il6_act = 0.0226986; il6_basal = 0.00957067; input_apap = 0 mmol/l
input_bmp2 = 0 ng/ml; input_cyclo = 0; input_dcf = 0 umol/l; input_il6 = 10 ng/ml; input_noggin = 0 ng/ml; k_APAP_decay = 0.0108751; k_DCF_decay = 0.00459279; k_act_APAP = 0.243733; k_act_DCF = 3.26319; k_mRNA_loss = 0.766049; k_sat_SOCS3 = 17.0794; n_SMAD = 2.49455
n_STAT3 = 1.9263; omega_HAMP = 217.331; pstat3_imp = 0.40508; receptor_deg = 0.0064298; receptor_deg_socs3 = 0.271306; receptor_pro = 1.37763; smadinh_basal = 0.154129; smadinh_delay = 0.061274; smadinh_trans = 0.043938; smadinhrna_deg = 0.0612763; smoothness_mRNA_loss = 319.55; socs3_deg = 0.104176
socs3_pro = 2.14871; socs3_sat = 5.38459; socs3rna_deg = 0.0479972; socs3rna_delay = 0.237316; stat3_act = 0.00313556; stat3_dea = 1.17017

This is Zeilfelder2025 - Model for human liver cancer cell line HepG2 (BioModels MODEL2503270001).



Mathematical multi-compartment model described by sets of coupled ordinary differential equations (ODEs) for studying the IL6 and SMAD signaling in HepG2 human cancer cell lines.